Emd: innate immunity interactions
Curated in InnateDB. Organism: Mus musculus.

- Complex of 291 interactors (physical association; G3bp1 rna, Mug1 rna, Sepsecs rna, Kif24 rna, Rtn3 rna, Tmem210 rna, Bpifb5 rna, Bcas1 rna, Mamld1 rna, 4933411K16Rik rna, Mfge8 rna, Tead3 rna, Cope rna, P4htm rna, Dnttip1 rna, Rab11fip2 rna, Dnajc10 rna, Src rna, Fbxo28 rna, Fstl4 rna, Mrpl15 rna, Zc3h10 rna, Mob3b rna, Mt4 rna, Bdkrb1 rna, Hmox1 rna, 6030452D12Rik rna, Ubr3 rna, Ikbke rna, Ctnna1 rna, Dcaf7 rna, Kndc1 rna, Camk1g rna, Dcaf5 rna, Hira rna, Ranbp2 rna, Kpnb1 rna, Mink1 rna, BC025446 rna, 1700019G17Rik rna, Ddx17 rna, Taar9 rna, Pgf rna, Mapk8ip2 rna, Rps2 rna, Slc25a4 rna, Chid1 rna, Slc25a1 rna, Pycrl rna, Tmprss3 rna, Gm6460 rna, Draxin rna, Tnxb rna, Fus rna, Rangap1 rna, Stk17b rna, Gtpbp6 rna, Fgfr4 rna, Miox rna, 2310061C15Rik rna, Tnrc6c rna, Nlrc5 rna, Epn1 rna, Dlst rna, Neu1 rna, Asb13 rna, Rere rna, Luc7l2 rna, Srsf1 rna, Ccnc rna, Ebf4 rna, Chd4 rna, Mknk2 rna, Hadh rna, Scarf2 rna, 2310036O22Rik rna, Acsf2 rna, Cxcr4 rna, Ddi2 rna, Mtch2 rna, Zfp692 rna, Ifngr2 rna, March6 rna, Rundc3a rna, Snhg3 rna, Kpna2 rna, Sox15 rna, BC005537 rna, Hdac10 rna, Pcsk7 rna, Npm3 rna, Pfkl rna, Gabarap rna, Serpina10 rna, Ddx51 rna, Sdk2 rna, Csnk1g2 rna, Pi4ka rna, Rnf115 rna, Sumo3 rna, Gnpat rna, Masp2 rna, Tbrg4 rna, Vamp2 rna, Sdf2l1 rna, Alg9 rna, Cth rna, Parvg rna, Tssk5 rna, Sh3rf1 rna, Zranb2 rna, Sec24c rna, Recql5 rna, Psmd6 rna, Parl rna, Rsl24d1 rna, Rnf5 rna, Mdn1 rna, Rab4b rna, Rexo1 rna, Thumpd3 rna, Atp13a2 rna, Pou2af1 rna, Timm23 rna, Chd3 rna, Tmbim6 rna, Ifrd2 rna, Srsf5 rna, Gnas rna, Smg5 rna, Hnrnpab rna, Mal rna, Pex19 rna, Srpr rna, Rnf4 rna, Olfr1163 rna, Traf2 rna, Bap1 rna, Aspa rna, Shisa5 rna, Acaca rna, Ddx50 rna, Olfr684 rna, Rbx1 rna, Coq6 rna, Dtnb rna, Eif4g1 rna, Morc2a rna, Opn5 rna, Anapc2 rna, Lrrc33 rna, Rabggtb rna, Pdia6 rna, Tcf3 rna, Glt8d1 rna, Wdr61 rna, Inhbb rna, Adnp2 rna, Ilf3 rna, Ubp1 rna, Ranbp3 rna, R3hdm1 rna, Mcm7 rna, Xrn2 rna, Hiat1 rna, Mcm4 rna, Pa2g4 rna, P2rx4 rna, Dand5 rna, Slc29a1 rna, Elovl1 rna, Ccna2 rna, Rbm38 rna, Dtymk rna, Appbp2 rna, ORF61 rna, Mef2d rna, Mkrn1 rna, Tkt rna, Ddx49 rna, Dgkz rna, Amy1 rna, Nat10 rna, Ankzf1 rna, Cabin1 rna, Ptp4a2 rna, Lactb2 rna, Pml rna, Imp3 rna, Polr2d rna, Bst2 rna, Emd rna, 2010204K13Rik rna, D4Wsu53e rna, Lrrc71 rna, Rcl1 rna, Arhgap23 rna, Ahcy rna, Bhlhe40 rna, Cyb5r1 rna, Bag3 rna, Ivns1abp rna, Lphn1 rna, Ak2 rna, Spcs3 rna, Tug1 rna, Nedd8 rna, B4galt1 rna, Pitpnm2 rna, 2410001C21Rik rna, Actc1 rna, Rasal1 rna, Rnf123 rna, TDPOZ1 rna, 1300001I01Rik rna, Xrcc6bp1 rna, Rer1 rna, Cyb5b rna, Pcnp rna, Stmn1 rna, Nup62 rna, Gna11 rna, Ncapd2 rna, Dpp7 rna, Vipas39 rna, Arfgap1 rna, Cd72 rna, Mll2 rna, Klhdc2 rna, Mll3 rna, Rmnd1 rna, 2810008D09Rik rna, Wdr77 rna, Slc35c2 rna, Tlk2 rna, Pdcd6 rna, Irf3 rna, Rgl2 rna, Rrnad1 rna, Clk1 rna, BC005624 rna, Zcchc17 rna, Fermt3 rna, Dync1li1 rna, Ing4 rna, Ace rna, Mettl22 rna, Tef rna, Dnaja3 rna, Pafah1b3 rna, Pdcd11 rna, Atp2a1 rna, Sall1 rna, Ctsa rna, Atg4d rna, Rbm6 rna, Slc25a12 rna, Psmb7 rna, Dctn2 rna, Ino80 rna, Chtop rna, Fbxl3 rna, Bmi1 rna, Csnk1d rna, Arl1 rna, Clcn4-2 rna, Tuba3a rna, Oxct1 rna, Trim25 rna, Tbc1d23 rna, Pnp rna, Mbtd1 rna, Trim11 rna, Akt3 rna, Kif1c rna, Prpsap1 rna, Smap2 rna, Larp1 rna, Olfr456 rna, Supt4h1 rna, Spata2 rna, Uhrf1bp1l rna, Sae1 rna). rna immunoprecipitation, B cell, spleen, PMID 23553835